Relations of Homo sapiens SMR3A in Comparative Toxicogenomics Database, through Pathway Commons
Pathway Commons computed the links between genes from records about chemicals. Many just mean that two genes share a chemical or a treatment in the cited papers.

SMR3A has its state changed by ABCC1 [PMID 12018890, 23052202, 26598702]; AQP9 [PMID 15336539, 16968895, 19100828, 23563754, 25953102, 26598702]; CSF3 [PMID 22940758, 26598702]; SLC2A1 [PMID 17064664, 26598702].
SMR3A is affected by Arsenic Trioxide [PMID 26598702]; CGP 52608 [PMID 28238834]; aflatoxin B1 [PMID 27153756]; cadmium atom [PMID 24376830]; folic acid [PMID 21867686].
SMR3A is in a complex with RORA.